# rno-miR-19b-3p

Organism: Rattus norvegicus
Source: miRTarBase
Content: experimentally tested microRNA to target interactions; genes are those of the organism named

Repressed targets with strong evidence (2):
- Pten (phosphatase and tensin homolog): Luciferase reporter assay, Western blotting, Immunohistochemistry (IHC), Immunofluorescence; PMID 33332749
- Grb2 (growth factor receptor bound protein 2): Luciferase reporter assay, qRT-PCR, Western blot (site 5'UACACGUUGACUCUUGCUCCUGA3', 5'UAGUGUAUGACUCUUGCUCCUGA3'); PMID 25650006
